MNXR154702: reaction in the MetaNetX namespace

Reaction: D-xylose [side 1] + phosphoenolpyruvate [side 2] = D-xylulose 5-phosphate [side 2] + pyruvate [side 2]
Mass and charge balanced. Transport between compartments.
Compounds:
- D-xylose (MNXM169454; chebi:53455), C5H10O5, charge 0, SMILES OC1OC[C@@H](O)[C@H](O)[C@H]1O
- phosphoenolpyruvate (MNXM73; chebi:58702), C3H2O6P, charge -3, SMILES C=C(OP(=O)([O-])[O-])C(=O)[O-]
- D-xylulose 5-phosphate (MNXM186; chebi:57737), C5H9O8P, charge -2, SMILES O=C(CO)[C@@H](O)[C@H](O)COP(=O)([O-])[O-]
- pyruvate (MNXM23; chebi:15361), C3H3O3, charge -1, SMILES CC(=O)C(=O)[O-]

The same reaction in each source database:
- BiGG ARApts: Pyruvate [cytosol] + D-Xylulose 5-phosphate [cytosol] = Phosphoenolpyruvate [cytosol] + D-Xylose [extracellular]
